Organism: Homo sapiens

Regulation collected from pathway and interaction resources:
1. IL4R (Interleukin-4 receptor subunit alpha) activates [this gene product] [BioGRID, HINT, HPRD, InnateDB, IntAct, KEGG, LMPID, Lit-BM-17, NetPath, SPIKE, Wang; PMID 9651359, 11313257, 21268015, 9392697, 15661890, 8816495, 9712048, 10358772]
2. JAK1 (Tyrosine-protein kinase JAK1) activates (majority of sources) or inhibits [this gene product] [Cui2007, HPRD, KEGG-MEDICUS, PhosphoPoint, REACH, SIGNOR, SPIKE, SignaLink3, Sparser, Wang; PMID 10856136, 22000020, 30532138, 23124025, 9852261, 22661199, 23331499, 9045682]
3. IL4 (Interleukin-4) activates [this gene product] [BEL-Large-Corpus, REACH, Sparser, Wang; PMID 17306571, 18852293, 22142941, 24508458, 25428220, 29925830, 33504618]
4. JAK2 (Tyrosine-protein kinase JAK2) activates [this gene product] [KEGG-MEDICUS, REACH, SIGNOR, SignaLink3, Wang; PMID 10776786, 18852293, 9852261, 22992805, 23331499]
5. CREBBP (Histone lysine acetyltransferase CREBBP) activates [this gene product] [HPRD, NetPath, SPIKE, Wang; PMID 10454341, 11574547, 15695802, 11509556]
6. EP300 (Histone acetyltransferase p300) activates [this gene product] [BioGRID, HINT, HPRD, NetPath, SPIKE, Wang; PMID 10454341, 23461825, 15145939, 11509556]
7. IL13 (Interleukin-13) activates [this gene product] [REACH, RLIMS-P, Sparser, Wang; PMID 18852293, 26208975, 29771943]
8. JAK3 (Tyrosine-protein kinase JAK3) activates (majority of sources) or inhibits [this gene product] [InnateDB, KEGG-MEDICUS, REACH, Wang; PMID 12207328, 10776786, 26758199]
9. PTPN6 (Tyrosine-protein phosphatase non-receptor type 6) activates (majority of sources) or inhibits [this gene product] [Cui2007, HPRD, SignaLink3, Wang; PMID 12791978, 12459556, 23331499]
10. SND1 (Staphylococcal nuclease domain-containing protein 1) activates [this gene product] [HINT, HPRD, NetPath, SIGNOR, Wang; PMID 12234934, 20225206, 15695802]
11. ABL1 (Tyrosine-protein kinase ABL1) activates [this gene product] [SPIKE; PMID 20841568, 8940193]
12. PTPN1 (Tyrosine-protein phosphatase non-receptor type 1) inhibits [this gene product] [DEPOD, SIGNOR; PMID 18716132, 22156494]
13. PTPN2 (Tyrosine-protein phosphatase non-receptor type 2) inhibits [this gene product] [DEPOD, InnateDB, NCI-PID, SIGNOR, Wang; PMID 17210636, 18716132]
14. TBK1 (Serine/threonine-protein kinase TBK1) activates [this gene product] [InnateDB, PhosphoSite, REACH, SIGNOR, Sparser, iPTMnet; PMID 22000020, 30223576]
15. CBLB (E3 ubiquitin-protein ligase CBL-B) inhibits [this gene product] [SIGNOR; PMID 24508458]
16. MAPK8 (Mitogen-activated protein kinase 8) inhibits [this gene product] [PhosphoSite, RLIMS-P, SIGNOR, iPTMnet; PMID 21123173]
17. PRKCZ (Protein kinase C zeta type) activates [this gene product] [HPRD, PhosphoPoint, SPIKE, Wang; PMID 15526032]
18. SRC (Proto-oncogene tyrosine-protein kinase Src) acts on [this gene product] [HPRD, InnateDB, PhosphoPoint; PMID 15695802]
19. Signalling regulators without a cited paper, each activates [this gene product]: AKT1, IL12A, IL12B, IL12RB1, IL12RB2, IL13RA1, IL15, IL2, IRS1, IRS2, TYK2 [Wang]; IL2RG [KEGG, Wang]; JAK1+JAK2+TYK2, JAK1+JAK3 [KEGG-MEDICUS]
20. Signalling regulators without a cited paper, each inhibits [this gene product]: CISH, IFNG, PIAS1, PIAS2, PIAS3, PIAS4 [Wang]
21. E2F4 (Transcription factor E2F4) regulates transcription of [this gene product] [HTRIdb; PMID 17531812]
22. FOXP3 (Forkhead box protein P3) regulates transcription of [this gene product] [HTRIdb; PMID 20554955]
23. HDAC9 (Histone deacetylase 9) represses transcription of [this gene product] [TRRUST; PMID 21106524]
24. MYC (Myc proto-oncogene protein) induces transcription of [this gene product] [DoRothEA-A, HTRI, HTRIdb, RegNetwork, TRED, DoRothEA confidence A; PMID 12695333]
25. SFPQ (Splicing factor, proline- and glutamine-rich) represses transcription of [this gene product] [ExTRI, TRRUST; PMID 21106524]
26. TP63 (Tumor protein 63) induces transcription of [this gene product] [HTRI, HTRIdb, PAZAR, DoRothEA confidence D; PMID 17521434]
27. hsa-miR-135a targets the mRNA of [this gene product] [miRTarBase, ncRDeathDB; PMID 22139076, 27293991, 35702088]
28. hsa-miR-135a-3p targets the mRNA of [this gene product] [miRTarBase, ncRDeathDB; PMID 35980503, 22139076]
29. hsa-miR-135b-5p targets the mRNA of [this gene product] [miRTarBase; PMID 26870245]
30. hsa-miR-361-5p targets the mRNA of [this gene product] [miRTarBase; PMID 24491557]
31. Small molecules without a cited paper, each acts on [this gene product]: 31703 [CancerDrugsDB]
32. Ubiquitination at Lys108 by CBLB [SIGNOR; PMID 24508458]
33. Ubiquitination at Lys398 by CBLB [SIGNOR; PMID 24508458]
34. Phosphorylation at Ser407 by TBK1 [PhosphoSite, REACH, SIGNOR, Sparser; PMID 22000020, 30223576]
35. Phosphorylation at Tyr641 by TBK1 [SIGNOR; PMID 22000020]
36. Phosphorylation at Ser707 by MAPK8 [PhosphoSite, RLIMS-P, SIGNOR; PMID 21123173]
37. Binding partners, no direction known: CEBPB [HPRD, NetPath; PMID 9712049]; ETS1 [HPRD, NetPath, SPIKE, Wang; PMID 15199062]; H3C13 [HPRD, SPIKE, Wang; PMID 11509556, 15199062]; IL2 [KEGG]; IL2RA [KEGG]; IRF4 [HINT, HPRD, InnateDB; PMID 10601358, 11342629, 16272311]; IRF9 [InnateDB, Wang; PMID 21268015]; LITAF [InnateDB, Lit-BM-17; PMID 15793005]; MAPK1 [NetPath, SPIKE; PMID 17433443]; NCOA1 [BioGRID, HINT, HPRD, Lit-BM-17; PMID 14993689, 11574547, 12138096, 14757047, 15695802, 29203888, 33961781, 18267973]; NFKB1 [HPRD, NetPath, SPIKE, Wang; PMID 9584180]; NMI [HINT, HPRD, SPIKE; PMID 9989503, 17085014, 17145710]; RELA [HPRD, NetPath, SPIKE, Wang; PMID 9584180]; STAT2 [HINT, HPRD, InnateDB; PMID 10490982, 21268015]; [this gene product] [HINT, HPRD, NetPath, SPIKE; PMID 14704793, 22000020, 27803324, 8085155, 10358772, 11509556, 15145939, 15199062, 15695802, 17433443, 9584180, 9712049, 16181056]; STING1 [InnateDB, IntAct, Lit-BM-17; PMID 22000020]; TGIF1 [KEGG]; TRIM28 [SPIKE; PMID 18381204]

Intercellular roles and location: intracellular, receptor
SIGNOR pathways: Macrophage polarization
NetPath pathways: Interleukin-4 (IL-4); Interleukin-9 (IL-9); Leptin; Oncostatin-M (OSM); Thymic stromal lymphopoietin (TSLP)
SignaLink pathways: JAK/STAT; TGF

Target: STAT6
Identifier: P42226
Protein name: Signal transducer and activator of transcription 6